4-O-(beta-L-Arabinofuranosyl-(1->2)-beta-L-arabinofuranosyl-(1->2)-beta-L-arabinofuranosyl)-(2S,4S)-4-hydroxyproline
KEGG compound C20705
Also called: (Ara-f)3-Hyp

Properties
Formula: C20H33NO15
Exact mass: 527.1850
Mol weight: 527.47

Reactions
4-O-(beta-L-Arabinofuranosyl-(1->2)-beta-L-arabinofuranosyl-(1->2)-beta-L-arabinofuranosyl)-(2S,4S)-4-hydroxyproline + H2O <=> 4-O-(beta-L-Arabinofuranosyl)-(2S,4S)-4-hydroxyproline + beta-L-Arabinofuranosyl-(1->2)-beta-L-arabinofuranose (R10579, EC 3.2.1.187)

Cross-references
PubChem: 254741174
